NOTCH1: innate immunity interactions
Curated in InnateDB. Organism: Homo sapiens.

- NOTCH1 physically associates with ABCC1 promoter (physical association; ABCC1 DNA). chromatin immunoprecipitation assay, epithelial cell, prostate adenocarcinoma cell line, PMID 24782036